pyrimidine nucleotide metabolism, human (seed)
GO-CAM causal activity model. Organism: Homo sapiens.

Activities:
1. uridine phosphorylase activity, enabled by UPP2 [direct assay: PMID 12849978]
   input: uridine [PMID 12849978]
   part of: UMP catabolic process [PMID 12849978]
2. deoxyuridine phosphorylase activity, enabled by UPP2 [direct assay: PMID 12849978]
   input: 2'-deoxyuridine [PMID 12849978]
   part of: dUMP catabolic process [PMID 12849978]
3. thymidine phosphorylase activity, enabled by UPP2 [direct assay: PMID 12849978]
   input: thymidine [PMID 12849978]
   part of: dTMP catabolic process [PMID 12849978]
4. pyrimidine-nucleoside phosphorylase activity, enabled by UPP2 [direct assay: PMID 12849978]
   input: 5-fluorouracil [PMID 12849978]
   part of: xenobiotic catabolic process [PMID 12849978]
5. pyrimidine-nucleoside phosphorylase activity, enabled by UPP2 [direct assay: PMID 12849978]
   input: floxuridine [PMID 12849978]
   part of: xenobiotic catabolic process [PMID 12849978]

Gene products: UPP2